Organism: Bos taurus
Type: enzyme
General function: Involved in electron carrier activity

Associated metabolites
Heme

Protein: Aromatase cytochrome P450 (UniProt Q4U6G3, BMDBP00025, locus 10q26)